Pathway figure: BMP signaling and its blocking
Paper: Role of BMP, FGF, Calcium Signaling, and Zic Proteins in Vertebrate Neuroectodermal Differentiation. Jun Aruga, et al. Neurochem Res. 2011 Jul;36(7):1286-1292. PMC3111669, F2
Automatic matches of the figure's words to Homo sapiens gene names (unchecked): SMAD1, SMAD5, SMAD4, SMAD6

Caption: BMP signaling and its blocking. In the course of gastrulation, natural BMP-signal blocking occurs in BCNE through the physical interaction between BMP2/BMP4 and noggin/chordin. Three ways of experimentally blocking BMP signal in Xenopus embryos are shown: (1) dominant-negative type BMP receptor; (2) Smad6 (inhibitory Smad); and (3) Smad5-sbn (somitabun), which is thought to be deficient in binding to Smad4 and to form an inactive heteromeric complex with intact Smad5 and Smad1, resulting in efficient inhibition of the BMP signaling pathway. Phosphorylation of Smad1 by FGF/MAPK signaling (P on black background) occurs at a different amino acid position from that of BMP receptor-mediated phosphorylation (P on white background), and inhibits the transcriptional activity of Smad1. Natural inhibitory factors for BMP signaling are highlighted with gray
